Organism: Homo sapiens
Source: DIANA-TarBase

Experimentally supported targets (131):
OTUD4, SLC20A2, DCLRE1B, PRDX3, ATF1, SNX13, GSPT1, PHF19, BOD1L1, MAMLD1, MYL9, ATXN7, LMNA, RPL17, NSUN7, EPDR1, NEDD4, RALGAPA2, KPNA3, TRIM22, MARF1, SMC6, DAPK1, MAPK1IP1L, BLTP1,
ASB1, ADD1, SRGN, NT5DC2, CDCA4, CD164, NUP160, PABPC1, ZFP69, SYT16, UBAP1, PHC3, PANK3, FBN2, COPB1, FAM114A1, SNX1, RBPJ, ATP2A3, SSH1, ABHD13, TIMM17A, NIPBL, CCNL2, DCAKD,
ENPP1, RBM38, ZNF519, ZFP36L1, PDS5B, DICER1, TMEM87B, TNFAIP3, SERTAD3, GALNT1, PCDHA9, RNF213, IKZF5, DMXL1, SECISBP2L, PFKP, PPP1CB, APH1B, HLA-DQA1, STK4, RNF157, ADAM9, PPP1R15B, IDS, ZCCHC3,
TAPBP, LMNB2, PHC2, LIF, ARF6, SURF4, ZNF91, YTHDF3, PSG4, EFTUD2, SREBF1, FUBP1, BICD2, PLEKHG2, KIF20A, CELF1, DCAF7, ZNF217, BROX, MGAT4B, HCFC2, ENPP2, STARD3, LRRC8D, MAP3K9,
GUCY1A1, HIPK2, IMMT, SRP14, SEMA7A, ATP2B1, YY1, YTHDF1, UBE2R2, PBRM1, GRPEL1, PRRX1, TTF2, SHISA5, CCND2, CLIP3, DNAL1, NDUFV3, NUP214, CNOT11, TENT2, ZNFX1, VTI1A, PRKCD, PITPNA,
GPSM1, ZNF493, MCM2, ATXN10, ATF7IP, PATJ

microRNA: hsa-miR-18b-5p
